EC 2.4.1.238: delphinidin 3,5-di-O-glucoside 3'-O-glucosyltransferase

Reaction catalysed:
- delphinidin 3,5-bis-O-beta-D-glucoside + UDP-alpha-D-glucose = delphinidin 3,3',5-tri-O-beta-D-glucoside + UDP + H(+)
Other names: 3'GT; UDP-glucose:anthocyanin 3'-O-glucosyltransferase
Comments:
- Isolated from the plant Gentiana triflora (clustered gentian).
Class: Transferases (EC 2.-.-.-) > Glycosyltransferases (EC 2.4.-.-) > Hexosyltransferases (EC 2.4.1.-)
Rhea reactions: delphinidin 3,5-bis-O-beta-D-glucoside + UDP-alpha-D-glucose = delphinidin 3,3',5-tri-O-beta-D-glucoside + UDP + H(+) (RHEA:35627)

Swiss-Prot proteins (1 in 1 organisms):
- Gentiana triflora (Clustered gentian): Q8H0F2
